Glycolysis in Ligilactobacillus salivarius (strain UCC118) (Lactobacillus salivarius)

Class: Carbohydrate degradation

Sub-pathway: D-glyceraldehyde 3-phosphate and glycerone phosphate from D-glucose
Step 2 of 4: Glucose-6-phosphate isomerase, gene pgi (LSL_0464), UniProt Q1WUR2, EC 5.3.1.9
  alpha-D-glucose 6-phosphate = beta-D-fructose 6-phosphate [RHEA:11816]
  Location: Cytoplasm
  Evidence for the pathway: by sequence model
Step 3 of 4: ATP-dependent 6-phosphofructokinase, gene pfkA (LSL_0866), UniProt Q1WTT3, EC 2.7.1.11
  beta-D-fructose 6-phosphate + ATP = beta-D-fructose 1,6-bisphosphate + ADP + H(+) [RHEA:16109]
  Cofactors: Mg(2+)
  Regulation: Allosterically activated by ADP and other diphosphonucleosides, and allosterically inhibited by phosphoenolpyruvate.
  Location: Cytoplasm
  Evidence for the pathway: by sequence model

Sub-pathway: D-glyceraldehyde 3-phosphate from glycerone phosphate
Step 1 of 1: Triosephosphate isomerase, gene tpiA (LSL_1164), UniProt Q1WSX9, EC 5.3.1.1
  D-glyceraldehyde 3-phosphate = dihydroxyacetone phosphate [RHEA:18585]
  Location: Cytoplasm
  Function: Involved in the gluconeogenesis. Catalyzes stereospecifically the conversion of dihydroxyacetone phosphate (DHAP) to D-glyceraldehyde-3-phosphate (G3P).
  Evidence for the pathway: by sequence model

Sub-pathway: pyruvate from D-glyceraldehyde 3-phosphate
Step 2 of 5: Phosphoglycerate kinase, gene pgk (LSL_1165), UniProt Q1WTB5, EC 2.7.2.3
  (2R)-3-phosphoglycerate + ATP = (2R)-3-phospho-glyceroyl phosphate + ADP [RHEA:14801]
  Location: Cytoplasm
  Evidence for the pathway: by sequence model
Step 4 of 5: Enolase, gene eno (LSL_1163), UniProt Q1WSY0, EC 4.2.1.11
  (2R)-2-phosphoglycerate = phosphoenolpyruvate + H2O [RHEA:10164]
  Cofactors: Mg(2+)
  Location: Cytoplasm. Secreted. Cell surface
  Function: Catalyzes the reversible conversion of 2-phosphoglycerate (2-PG) into phosphoenolpyruvate (PEP). It is essential for the degradation of carbohydrates via glycolysis.
  Evidence for the pathway: by sequence model
